mmu-miR-137-3p
Mus musculus, miRTarBase

Content: experimentally tested microRNA to target interactions; genes are those of the organism named

Repressed targets with strong evidence (4):
- Ezh2 (enhancer of zeste 2 polycomb repressive complex 2 subunit): qRT-PCR, Luciferase reporter assay, Western blot; PMID 20368621
- Nf1 (neurofibromin 1): Luciferase reporter assay (site UAACAUUUGAGUCUUAGCAAUAA); PMID 23056445
- Nr1i3 (nuclear receptor subfamily 1, group I, member 3): qRT-PCR, Western blot (site GUAAUGGAAGAGUAAAGCAAUAC); PMID 24792516
- Tbx3 (T-box 3): Luciferase reporter assay, Northern blot, qRT-PCR; PMID 21256124

Weak evidence from HITS-CLIP, PMID 21258322 (2):
Rpp40 Esf1

Weak evidence from HITS-CLIP, PMID 23142080 (4):
Ncf2 Cd69 Wdr12 Diras2

Weak evidence from HITS-CLIP, PMID 25083871 (4):
- Kcnk6 (potassium inwardly-rectifying channel, subfamily K, member 6)
- Ptprd (protein tyrosine phosphatase receptor type D)
- Slc16a9 (solute carrier family 16 (monocarboxylic acid transporters), member 9)
- Trhr (thyrotropin releasing hormone receptor)
